npy2rl (ZFIN:ZDB-GENE-111115-4)
Organism: Danio rerio
Type: Gene Ontology causal activity model

Annotated activities:
- npy2rl has neuropeptide binding [PMID 21855645]